C4orf51
Organism: Homo sapiens
Identifier: C9J302
Protein name: Uncharacterized protein C4orf51

Regulation collected from pathway and interaction resources:
- AR (Androgen receptor) regulates transcription of C4orf51 [HTRIdb; PMID 20610535]